purine metabolism (BRENDA pathway; reactions matched in BKMS-react) (part 2 of 2)

50. ATP + dADP = ADP + dATP
   enzyme: nucleoside-diphosphate kinase (EC 2.7.4.6) [Homo sapiens CMPK2, AK1, AK4, AK5, AK7, AK8, AK9, CMPK1, NME6, NME1, NME2, NME3; Mus musculus Cmpk2, Ak1, Ak4, Ak5, Ak7, Ak8, Ak9, Cmpk1, Nme6, Nme1, Nme2, Nme3; Saccharomyces cerevisiae S288C YNK1; Escherichia coli K-12 ndk; Arabidopsis thaliana NDK1, NDPK2, NDPK3, NDK4, At1g17410; Bacillus subtilis subsp. subtilis str. 168 ndk]
   note: natural substrates
   ids: KEGG R01137; MetaCyc DADPKIN-RXN; BRENDA BS358239
51. ATP + dGDP = ADP + dGTP
   enzyme: nucleoside-diphosphate kinase (EC 2.7.4.6) [Homo sapiens CMPK2, AK1, AK4, AK5, AK7, AK8, AK9, CMPK1, NME6, NME1, NME2, NME3; Mus musculus Cmpk2, Ak1, Ak4, Ak5, Ak7, Ak8, Ak9, Cmpk1, Nme6, Nme1, Nme2, Nme3; Saccharomyces cerevisiae S288C YNK1; Escherichia coli K-12 ndk; Arabidopsis thaliana NDK1, NDPK2, NDPK3, NDK4, At1g17410; Bacillus subtilis subsp. subtilis str. 168 ndk]
   note: natural substrates
   ids: KEGG R01857; MetaCyc DGDPKIN-RXN; SABIO-RK 183; BRENDA BS358247
52. adenosine + H2O = D-ribose + adenine
   enzyme: purine nucleosidase (EC 3.2.2.1) [Arabidopsis thaliana NSH3]; methylthioadenosine nucleosidase (EC 3.2.2.16) [Arabidopsis thaliana MTN1]; inosine nucleosidase (EC 3.2.2.2) [Arabidopsis thaliana NSH3, URH1, URH2]; rRNA N-glycosylase (EC 3.2.2.22) [Arabidopsis thaliana PME18]; aminodeoxyfutalosine nucleosidase (EC 3.2.2.30); adenosine nucleosidase (EC 3.2.2.7) [Arabidopsis thaliana NSH3, URH1]; ribosylpyrimidine nucleosidase (EC 3.2.2.8) [Escherichia coli K-12 rihB]; adenosylhomocysteine nucleosidase (EC 3.2.2.9) [Escherichia coli K-12 mtnN; Arabidopsis thaliana MTN2; Bacillus subtilis subsp. subtilis str. 168 mtnN]
   note: natural substrates
   ids: KEGG R01245; MetaCyc ADENOSINE-NUCLEOSIDASE-RXN; BRENDA BR16044
53. adenosine + H2O = inosine + NH3
   enzyme: adenosine deaminase (EC 3.5.4.4) [Homo sapiens ADA2, ADA, LACC1; Mus musculus Ada, Lacc1; Escherichia coli K-12 add, pgeF]
   note: natural substrates
   ids: KEGG R01560; MetaCyc ADENODEAMIN-RXN; SABIO-RK 134; BRENDA BR22741
54. ATP + adenosine = ADP + AMP
   enzyme: 6-phosphofructokinase (EC 2.7.1.11) [Homo sapiens PFKL, PFKM, PFKP; Mus musculus Pfkl, Pfkm, Pfkp; Saccharomyces cerevisiae S288C PFK1, PFK2; Escherichia coli K-12 pfkA, pfkB; Arabidopsis thaliana PFK1, PFK2, PFK3, PFK4, PFK5, PFK6, PFK7; Bacillus subtilis subsp. subtilis str. 168 pfkA]; deoxynucleoside kinase (EC 2.7.1.145); adenosine kinase (EC 2.7.1.20) [Homo sapiens ADK; Mus musculus Adk; Saccharomyces cerevisiae S288C ADO1; Arabidopsis thaliana ADK1, ADK2]; deoxycytidine kinase (EC 2.7.1.74) [Homo sapiens DCK, TK2; Mus musculus Dck, Tk2; Bacillus subtilis subsp. subtilis str. 168 dck]; 2'-deoxyadenosine kinase (EC 2.7.1.76) [Homo sapiens DCK, DGUOK; Mus musculus Dck, Dguok; Bacillus subtilis subsp. subtilis str. 168 dck]; broad specificity nucleoside kinase (EC 2.7.1.B20)
   note: natural substrates
   ids: KEGG R00185; MetaCyc ADENOSINE-KINASE-RXN; SABIO-RK 252; BRENDA BR47760
55. adenosine + phosphate = adenine + alpha-D-ribose 1-phosphate
   enzyme: purine-nucleoside phosphorylase (EC 2.4.2.1) [Homo sapiens LACC1, PNP; Mus musculus Lacc1, Pnp; Saccharomyces cerevisiae S288C PNP1; Escherichia coli K-12 deoD, pgeF, ppnP, xapA; Bacillus subtilis subsp. subtilis str. 168 deoD, pgeF, punA]; S-methyl-5'-thioadenosine phosphorylase (EC 2.4.2.28) [Homo sapiens LACC1, MTAP; Mus musculus Lacc1, Mtap; Saccharomyces cerevisiae S288C MEU1; Escherichia coli K-12 pgeF]; S-methyl-5'-thioinosine phosphorylase (EC 2.4.2.44)
   note: natural substrates
   ids: KEGG R01561; MetaCyc ADENPHOSPHOR-RXN; SABIO-RK 133; BRENDA BS323170
56. guanosine + H2O = xanthosine + NH3
   enzyme: guanosine deaminase (EC 3.5.4.15) [Arabidopsis thaliana GSDA]
   note: natural substrates
   ids: KEGG R02145; MetaCyc GUANOSINE-DEAMINASE-RXN; BRENDA BR22736
57. guanosine + phosphate = guanine + alpha-D-ribose 1-phosphate
   enzyme: purine-nucleoside phosphorylase (EC 2.4.2.1) [Homo sapiens LACC1, PNP; Mus musculus Lacc1, Pnp; Saccharomyces cerevisiae S288C PNP1; Escherichia coli K-12 deoD, pgeF, ppnP, xapA; Bacillus subtilis subsp. subtilis str. 168 deoD, pgeF, punA]; guanosine phosphorylase (EC 2.4.2.15); S-methyl-5'-thioadenosine phosphorylase (EC 2.4.2.28) [Homo sapiens LACC1, MTAP; Mus musculus Lacc1, Mtap; Saccharomyces cerevisiae S288C MEU1; Escherichia coli K-12 pgeF]
   note: This is a specific case of the non-specific reaction catalyzed by purine-nucleoside phosphorylase |FRAME:PNP-RXN|.  Even though a different EC reaction (EC 2.4.2.15) describes this specific reaction, the E. coli enzyme has been associated with this reaction, since EC 2.4.2.15 was defined for a much more specific rabbit bone marrow enzyme |CITS: [14008731]|.   ; natural substrates
   ids: KEGG R02147; MetaCyc RXN0-5199; SABIO-RK 187; BRENDA BR44271
58. guanosine + H2O = D-ribose + guanine
   enzyme: purine nucleosidase (EC 3.2.2.1) [Arabidopsis thaliana NSH3]; inosine nucleosidase (EC 3.2.2.2) [Arabidopsis thaliana NSH3, URH1, URH2]; adenosine nucleosidase (EC 3.2.2.7) [Arabidopsis thaliana NSH3, URH1]; ribosylpyrimidine nucleosidase (EC 3.2.2.8) [Escherichia coli K-12 rihB]
   note: natural substrates
   ids: KEGG R01677; MetaCyc RXN0-366; SABIO-RK 321; BRENDA BS214500
59. guanosine + ATP = guanosine 5'-phosphate + ADP
   enzyme: deoxyguanosine kinase (EC 2.7.1.113) [Homo sapiens DCK, DGUOK; Mus musculus Dck, Dguok; Bacillus subtilis subsp. subtilis str. 168 dgk]; deoxynucleoside kinase (EC 2.7.1.145); thymidine kinase (EC 2.7.1.21) [Homo sapiens TK1, TK2; Mus musculus Tk1, Tk2; Escherichia coli K-12 tdk; Arabidopsis thaliana TK1A, TK1B; Bacillus subtilis subsp. subtilis str. 168 tdk]; inosine kinase (EC 2.7.1.73) [Escherichia coli K-12 gsk]; 2'-deoxyadenosine kinase (EC 2.7.1.76) [Homo sapiens DCK, DGUOK; Mus musculus Dck, Dguok; Bacillus subtilis subsp. subtilis str. 168 dck]; broad specificity nucleoside kinase (EC 2.7.1.B20)
   note: natural substrates
   ids: KEGG R01228; MetaCyc GUANOSINEKIN-RXN; BRENDA BS353783
60. ATP + GMP = ADP + GDP
   enzyme: guanylate kinase (EC 2.7.4.8) [Homo sapiens GUK1; Mus musculus Guk1; Saccharomyces cerevisiae S288C GUK1; Escherichia coli K-12 gmk; Arabidopsis thaliana GK-1, GK-2, GK3; Bacillus subtilis subsp. subtilis str. 168 gmk]
   note: natural substrates
   ids: KEGG R00332; MetaCyc GUANYL-KIN-RXN; SABIO-RK 77; BRENDA BR47853
61. ATP + 2-(formamido)-N1-(5-phospho-D-ribosyl)acetamidine = ADP + phosphate + 5-amino-1-(5-phospho-D-ribosyl)imidazole
   enzyme: phosphoribosylformylglycinamidine cyclo-ligase (EC 6.3.3.1) [Homo sapiens GART; Mus musculus Gart; Saccharomyces cerevisiae S288C ADE57; Escherichia coli K-12 purM; Arabidopsis thaliana PUR5; Bacillus subtilis subsp. subtilis str. 168 purM]
   note: natural substrates
   ids: KEGG R04208; MetaCyc AIRS-RXN; BRENDA BR126
62. 5-amino-1-(5-phospho-D-ribosyl)imidazole-4-carboxylate = 5-amino-1-(5-phospho-D-ribosyl)imidazole + CO2
   enzyme: phosphoribosylaminoimidazole carboxylase (EC 4.1.1.21) [Homo sapiens PAICS; Mus musculus Paics; Saccharomyces cerevisiae S288C ADE2]; 5-(carboxyamino)imidazole ribonucleotide mutase (EC 5.4.99.18) [Escherichia coli K-12 purE; Bacillus subtilis subsp. subtilis str. 168 purE]
   note: natural substrates
   ids: KEGG R04209; MetaCyc AIRCARBOXY-RXN; SABIO-RK 119; BRENDA BR282
63. xanthine + NAD+ + H2O = urate + NADH + H+
   enzyme: xanthine dehydrogenase (EC 1.17.1.4) [Homo sapiens XDH; Mus musculus Xdh; Escherichia coli K-12 xdhA, xdhB; Arabidopsis thaliana XDH1, XDH2; Bacillus subtilis subsp. subtilis str. 168 pucA, pucC, pucD, pucE]; xanthine oxidase (EC 1.17.3.2) [Homo sapiens XDH; Mus musculus Xdh]
   note: natural substrates
   ids: KEGG R02103; MetaCyc RXN0-901; SABIO-RK 196; BRENDA BR48027
64. ATP + deoxyguanosine = ADP + dGMP
   enzyme: deoxyguanosine kinase (EC 2.7.1.113) [Homo sapiens DCK, DGUOK; Mus musculus Dck, Dguok; Bacillus subtilis subsp. subtilis str. 168 dgk]; deoxynucleoside kinase (EC 2.7.1.145); adenosine kinase (EC 2.7.1.20) [Homo sapiens ADK; Mus musculus Adk; Saccharomyces cerevisiae S288C ADO1; Arabidopsis thaliana ADK1, ADK2]; deoxycytidine kinase (EC 2.7.1.74) [Homo sapiens DCK, TK2; Mus musculus Dck, Tk2; Bacillus subtilis subsp. subtilis str. 168 dck]; 2'-deoxyadenosine kinase (EC 2.7.1.76) [Homo sapiens DCK, DGUOK; Mus musculus Dck, Dguok; Bacillus subtilis subsp. subtilis str. 168 dck]
   note: natural substrates
   ids: KEGG R01967; MetaCyc DEOXYGUANOSINE-KINASE-RXN; SABIO-RK 324; BRENDA BR47726
65. deoxyguanosine + phosphate = guanine + alpha-D-deoxyribose 1-phosphate
   enzyme: purine-nucleoside phosphorylase (EC 2.4.2.1) [Homo sapiens LACC1, PNP; Mus musculus Lacc1, Pnp; Saccharomyces cerevisiae S288C PNP1; Escherichia coli K-12 deoD, pgeF, ppnP, xapA; Bacillus subtilis subsp. subtilis str. 168 deoD, pgeF, punA]; guanosine phosphorylase (EC 2.4.2.15); thymidine phosphorylase (EC 2.4.2.4) [Homo sapiens TYMP; Mus musculus Tymp; Escherichia coli K-12 deoA]
   note: natural substrates
   ids: KEGG R01969; MetaCyc DEOXYGUANPHOSPHOR-RXN; SABIO-RK 360; BRENDA BS323156,BS323208
66. adenine + H2O = hypoxanthine + NH3
   enzyme: adenine deaminase (EC 3.5.4.2) [Saccharomyces cerevisiae S288C AAH1; Escherichia coli K-12 ade; Bacillus subtilis subsp. subtilis str. 168 adeC, yerA]
   note: natural substrates
   ids: KEGG R01244; MetaCyc ADENINE-DEAMINASE-RXN; SABIO-RK 131; BRENDA BR19264
67. inosine + H2O = D-ribose + hypoxanthine
   enzyme: purine nucleosidase (EC 3.2.2.1) [Arabidopsis thaliana NSH3]; inosine nucleosidase (EC 3.2.2.2) [Arabidopsis thaliana NSH3, URH1, URH2]; adenosine nucleosidase (EC 3.2.2.7) [Arabidopsis thaliana NSH3, URH1]; ribosylpyrimidine nucleosidase (EC 3.2.2.8) [Escherichia coli K-12 rihB]
   note: natural substrates
   ids: KEGG R01770; MetaCyc INOSINE-NUCLEOSIDASE-RXN; BRENDA BR16042
68. ATP + inosine = ADP + IMP
   enzyme: adenosine kinase (EC 2.7.1.20) [Homo sapiens ADK; Mus musculus Adk; Saccharomyces cerevisiae S288C ADO1; Arabidopsis thaliana ADK1, ADK2]; inosine kinase (EC 2.7.1.73) [Escherichia coli K-12 gsk]; 2'-deoxyadenosine kinase (EC 2.7.1.76) [Homo sapiens DCK, DGUOK; Mus musculus Dck, Dguok; Bacillus subtilis subsp. subtilis str. 168 dck]; broad specificity nucleoside kinase (EC 2.7.1.B20); deoxynucleoside kinase (EC 2.7.1.145)
   note: natural substrates
   ids: KEGG R01131; MetaCyc INOSINEKIN-RXN; BRENDA BR47800
69. inosine + phosphate = hypoxanthine + alpha-D-ribose 1-phosphate
   enzyme: purine-nucleoside phosphorylase (EC 2.4.2.1) [Homo sapiens LACC1, PNP; Mus musculus Lacc1, Pnp; Saccharomyces cerevisiae S288C PNP1; Escherichia coli K-12 deoD, pgeF, ppnP, xapA; Bacillus subtilis subsp. subtilis str. 168 deoD, pgeF, punA]; guanosine phosphorylase (EC 2.4.2.15); S-methyl-5'-thioadenosine phosphorylase (EC 2.4.2.28) [Homo sapiens LACC1, MTAP; Mus musculus Lacc1, Mtap; Saccharomyces cerevisiae S288C MEU1; Escherichia coli K-12 pgeF]; uridine phosphorylase (EC 2.4.2.3) [Homo sapiens UPP1, UPP2; Mus musculus Upp1, Upp2; Escherichia coli K-12 udp]; S-methyl-5'-thioinosine phosphorylase (EC 2.4.2.44)
   note: natural substrates
   ids: KEGG R01863; MetaCyc INOPHOSPHOR-RXN; SABIO-RK 125; BRENDA BS323149
70. alpha-D-ribose 1-phosphate = D-ribose 5-phosphate
   enzyme: phosphoglucomutase (alpha-D-glucose-1,6-bisphosphate-dependent) (EC 5.4.2.2) [Homo sapiens PGM1, PGM2; Mus musculus Pgm1, Pgm2; Saccharomyces cerevisiae S288C PGM1, PGM2; Escherichia coli K-12 pgm; Arabidopsis thaliana At1g23190, At1g70730, PGMP; Bacillus subtilis subsp. subtilis str. 168 pgcA]; phosphopentomutase (EC 5.4.2.7) [Homo sapiens PGM2; Mus musculus Pgm2; Saccharomyces cerevisiae S288C PRM15; Escherichia coli K-12 deoB; Bacillus subtilis subsp. subtilis str. 168 drm]
   note: intermediate (see [CPD:C01151]); natural substrates
   ids: KEGG R01057; MetaCyc PPENTOMUT-RXN; SABIO-RK 13454; BRENDA BR23
71. xanthosine + H2O = D-ribose + xanthine
   enzyme: purine nucleosidase (EC 3.2.2.1) [Arabidopsis thaliana NSH3]; inosine nucleosidase (EC 3.2.2.2) [Arabidopsis thaliana NSH3, URH1, URH2]; uridine nucleosidase (EC 3.2.2.3) [Saccharomyces cerevisiae S288C URH1; Arabidopsis thaliana URH1, URH2]; ribosylpyrimidine nucleosidase (EC 3.2.2.8) [Escherichia coli K-12 rihB]
   note: natural substrates
   ids: KEGG R02143; MetaCyc RXN0-363; BRENDA BS214506
72. xanthosine + phosphate = alpha-D-ribose 1-phosphate + xanthine
   enzyme: purine-nucleoside phosphorylase (EC 2.4.2.1) [Homo sapiens LACC1, PNP; Mus musculus Lacc1, Pnp; Saccharomyces cerevisiae S288C PNP1; Escherichia coli K-12 deoD, pgeF, ppnP, xapA; Bacillus subtilis subsp. subtilis str. 168 deoD, pgeF, punA]
   note: natural substrates
   ids: KEGG R02297; MetaCyc XANTHOSINEPHOSPHORY-RXN; BRENDA BS323174
73. guanine + H2O = xanthine + NH3
   enzyme: guanine deaminase (EC 3.5.4.3) [Homo sapiens GDA; Mus musculus Gda; Saccharomyces cerevisiae S288C GUD1; Escherichia coli K-12 guaD; Bacillus subtilis subsp. subtilis str. 168 guaD]
   note: natural substrates
   ids: KEGG R01676; MetaCyc GUANINE-DEAMINASE-RXN; SABIO-RK 127; BRENDA BR22740
74. hypoxanthine + alpha-D-deoxyribose 1-phosphate = deoxyinosine + phosphate
   enzyme: purine-nucleoside phosphorylase (EC 2.4.2.1) [Homo sapiens LACC1, PNP; Mus musculus Lacc1, Pnp; Saccharomyces cerevisiae S288C PNP1; Escherichia coli K-12 deoD, pgeF, ppnP, xapA; Bacillus subtilis subsp. subtilis str. 168 deoD, pgeF, punA]; thymidine phosphorylase (EC 2.4.2.4) [Homo sapiens TYMP; Mus musculus Tymp; Escherichia coli K-12 deoA]
   note: natural substrates
   ids: KEGG R02748; MetaCyc DEOXYINOPHOSPHOR-RXN; SABIO-RK 348; BRENDA BS323151
75. hypoxanthine + NAD+ + H2O = xanthine + NADH + H+
   enzyme: xanthine dehydrogenase (EC 1.17.1.4) [Homo sapiens XDH; Mus musculus Xdh; Escherichia coli K-12 xdhA, xdhB; Arabidopsis thaliana XDH1, XDH2; Bacillus subtilis subsp. subtilis str. 168 pucA, pucC, pucD, pucE]; xanthine oxidase (EC 1.17.3.2) [Homo sapiens XDH; Mus musculus Xdh]
   note: natural substrates
   ids: KEGG R01768; MetaCyc RXN-7682; SABIO-RK 323; BRENDA BS359314
76. 2 hypoxanthine + 2 NAD+ + 2 H2O = xanthine + 6,8-dihydroxypurine + 2 NADH + 2 H+
   enzyme: xanthine dehydrogenase (EC 1.17.1.4) [Homo sapiens XDH; Mus musculus Xdh; Escherichia coli K-12 xdhA, xdhB; Arabidopsis thaliana XDH1, XDH2; Bacillus subtilis subsp. subtilis str. 168 pucA, pucC, pucD, pucE]
   note: natural substrates
   ids: BRENDA BS359315
77. IMP + H2O = 5-formamido-1-(5-phospho-D-ribosyl)imidazole-4-carboxamide
   enzyme: IMP cyclohydrolase (EC 3.5.4.10) [Homo sapiens ATIC; Mus musculus Atic; Saccharomyces cerevisiae S288C ADE16, ADE17; Escherichia coli K-12 purH; Bacillus subtilis subsp. subtilis str. 168 purH]
   note: natural substrates
   ids: KEGG R01127; MetaCyc IMPCYCLOHYDROLASE-RXN; SABIO-RK 123; BRENDA BR19263
78. IMP + NAD+ + H2O = XMP + NADH + H+
   enzyme: IMP dehydrogenase (EC 1.1.1.205) [Homo sapiens IMPDH1, IMPDH2; Mus musculus Impdh1, Impdh2; Saccharomyces cerevisiae S288C IMD1, IMD2, IMD3, IMD4; Escherichia coli K-12 guaB; Arabidopsis thaliana IMPDH, At1g16350; Bacillus subtilis subsp. subtilis str. 168 guaB]
   note: natural substrates
   ids: KEGG R01130; MetaCyc IMP-DEHYDROG-RXN; SABIO-RK 128; BRENDA BR33666
79. IMP + NH3 + NADP+ = GMP + NADPH + H+
   enzyme: GMP reductase (EC 1.7.1.7) [Homo sapiens GMPR, GMPR2; Mus musculus Gmpr, Gmpr2; Escherichia coli K-12 guaC; Bacillus subtilis subsp. subtilis str. 168 guaC]
   note: natural substrates
   ids: KEGG R01134; MetaCyc GMP-REDUCT-RXN; SABIO-RK 226; BRENDA BR36982
80. IMP + diphosphate = hypoxanthine + 5-phospho-alpha-D-ribose 1-diphosphate
   enzyme: xanthine phosphoribosyltransferase (EC 2.4.2.22) [Escherichia coli K-12 gpt; Bacillus subtilis subsp. subtilis str. 168 xpt]; adenine phosphoribosyltransferase (EC 2.4.2.7) [Homo sapiens APRT; Mus musculus Aprt; Saccharomyces cerevisiae S288C APT1, APT2; Escherichia coli K-12 apt; Arabidopsis thaliana APT1, APT2, APT3, APT4, APT5; Bacillus subtilis subsp. subtilis str. 168 apt]; hypoxanthine phosphoribosyltransferase (EC 2.4.2.8) [Homo sapiens HPRT1; Mus musculus Hprt1; Saccharomyces cerevisiae S288C HPT1; Escherichia coli K-12 hpt; Bacillus subtilis subsp. subtilis str. 168 hprT]
   note: natural substrates
   ids: KEGG R01132; MetaCyc HYPOXANPRIBOSYLTRAN-RXN; SABIO-RK 81; BRENDA BR47537
81. IMP + H2O = inosine + phosphate
   enzyme:  (EC 3.1.3); alkaline phosphatase (EC 3.1.3.1) [Homo sapiens ALPP, ALPI, ALPG, ALPL; Mus musculus Iap, Alpg, Alpl; Saccharomyces cerevisiae S288C PHO8; Escherichia coli K-12 phoA; Bacillus subtilis subsp. subtilis str. 168 phoB, phoA, phoD]; acid phosphatase (EC 3.1.3.2) [Homo sapiens ACP7, ACP5, ACP1, ACP2, ACP3; Mus musculus Acp7, Acp5, Acp1, Acp2, Acp3; Saccharomyces cerevisiae S288C PHO3, PHO5, PHO11, PHO12, DIA3, LTP1; Escherichia coli K-12 aphA; Arabidopsis thaliana PAP10, PAP11, PAP12, PAP13, PAP15, PAP17, PAP18, PAP19, PAP20, PAP21, PAP22, PAP23]; 5'-nucleotidase (EC 3.1.3.5) [Homo sapiens NT5C1A, NT5C1B, NT5C3A, NT5C3B, NT5C2, NT5E, ACP3; Mus musculus Nt5c1a, Nt5c1b, Nt5c3a, Nt5c3b, Nt5c2, Nt5e, Acp3; Saccharomyces cerevisiae S288C SMN1; Escherichia coli K-12 nagD, surE, ushA, yjjG, yrfG; Bacillus subtilis subsp. subtilis str. 168 yfkN, suhB, yutF]; IMP-specific 5'-nucleotidase (EC 3.1.3.99) [Homo sapiens NT5C1A, NT5C2, NT5E; Mus musculus Nt5c1a, Nt5c2, Nt5e; Saccharomyces cerevisiae S288C ISN1]
   note: natural substrates
   ids: KEGG R01126; MetaCyc RXN-7607; SABIO-RK 124; BRENDA BR51619
82. 6,8-dihydroxypurine + NAD+ + H2O = urate + NADH
   enzyme: xanthine dehydrogenase (EC 1.17.1.4) [Homo sapiens XDH; Mus musculus Xdh; Escherichia coli K-12 xdhA, xdhB; Arabidopsis thaliana XDH1, XDH2; Bacillus subtilis subsp. subtilis str. 168 pucA, pucC, pucD, pucE]
   note: natural substrates
   ids: MetaCyc RXN-8752; BRENDA BS359316
83. XMP + diphosphate = 5-phospho-alpha-D-ribose 1-diphosphate + xanthine
   enzyme: xanthine phosphoribosyltransferase (EC 2.4.2.22) [Escherichia coli K-12 gpt; Bacillus subtilis subsp. subtilis str. 168 xpt]; adenine phosphoribosyltransferase (EC 2.4.2.7) [Homo sapiens APRT; Mus musculus Aprt; Saccharomyces cerevisiae S288C APT1, APT2; Escherichia coli K-12 apt; Arabidopsis thaliana APT1, APT2, APT3, APT4, APT5; Bacillus subtilis subsp. subtilis str. 168 apt]; hypoxanthine phosphoribosyltransferase (EC 2.4.2.8) [Homo sapiens HPRT1; Mus musculus Hprt1; Saccharomyces cerevisiae S288C HPT1; Escherichia coli K-12 hpt; Bacillus subtilis subsp. subtilis str. 168 hprT]
   note: natural substrates
   ids: KEGG R02142; MetaCyc XANPRIBOSYLTRAN-RXN; SABIO-RK 194; BRENDA BR47505
84. XMP + H2O = xanthosine + phosphate
   enzyme: 5'-nucleotidase (EC 3.1.3.5) [Homo sapiens NT5C1A, NT5C1B, NT5C3A, NT5C3B, NT5C2, NT5E, ACP3; Mus musculus Nt5c1a, Nt5c1b, Nt5c3a, Nt5c3b, Nt5c2, Nt5e, Acp3; Saccharomyces cerevisiae S288C SMN1; Escherichia coli K-12 nagD, surE, ushA, yjjG, yrfG; Bacillus subtilis subsp. subtilis str. 168 yfkN, suhB, yutF]
   note: natural substrates
   ids: KEGG R02719; MetaCyc XMPXAN-RXN; SABIO-RK 129; BRENDA BS383410
85. AMP + H2O = D-ribose 5-phosphate + adenine
   enzyme: purine nucleosidase (EC 3.2.2.1) [Arabidopsis thaliana NSH3]; AMP nucleosidase (EC 3.2.2.4) [Escherichia coli K-12 amn, ppnN]
   note: natural substrates
   ids: KEGG R00182; MetaCyc AMP-NUCLEOSID-RXN; BRENDA BR19230
86. AMP + H2O = IMP + NH3
   enzyme: adenosine-phosphate deaminase (EC 3.5.4.17); adenosine deaminase (EC 3.5.4.4) [Homo sapiens ADA2, ADA, LACC1; Mus musculus Ada, Lacc1; Escherichia coli K-12 add, pgeF]; AMP deaminase (EC 3.5.4.6) [Homo sapiens AMPD1, AMPD2, AMPD3; Mus musculus Ampd1, Ampd2, Ampd3; Saccharomyces cerevisiae S288C AMD1; Arabidopsis thaliana AMPD]; ADP deaminase (EC 3.5.4.7)
   note: natural substrates
   ids: KEGG R00181; MetaCyc AMP-DEAMINASE-RXN; SABIO-RK 135; BRENDA BR22743
87. GTP = 3',5'-cyclic GMP + diphosphate
   enzyme: adenylate cyclase (EC 4.6.1.1) [Homo sapiens ADCY1, ADCY2, ADCY3, ADCY4, ADCY5, ADCY6, ADCY7, ADCY8, ADCY9, ADCY10; Mus musculus P83855, Adcy1, Adcy2, Adcy3, Adcy4, Adcy5, Adcy6, Adcy7, Adcy8, Adcy9, Adcy10; Saccharomyces cerevisiae S288C CYR1; Escherichia coli K-12 cyaA]; guanylate cyclase (EC 4.6.1.2) [Homo sapiens NPR1, NPR2, GUCY1A1, GUCY1A2, GUCY1B1, GUCY1B2, GUCY2C, GUCY2D, GUCY2F; Mus musculus Npr1, Npr2, Gucy1a1, Gucy1a2, Gucy1b1, Gucy1b2, Gucy2c, Gucy2d, Gucy2e, Gucy2f, Gucy2g; Arabidopsis thaliana GC1, PSKR1]
   note: natural substrates
   ids: KEGG R00434; MetaCyc GUANYLCYC-RXN; SABIO-RK 294; BRENDA BR3451
88. AMP + diphosphate = adenine + 5-phospho-alpha-D-ribose 1-diphosphate
   enzyme: xanthine phosphoribosyltransferase (EC 2.4.2.22) [Escherichia coli K-12 gpt; Bacillus subtilis subsp. subtilis str. 168 xpt]; adenine phosphoribosyltransferase (EC 2.4.2.7) [Homo sapiens APRT; Mus musculus Aprt; Saccharomyces cerevisiae S288C APT1, APT2; Escherichia coli K-12 apt; Arabidopsis thaliana APT1, APT2, APT3, APT4, APT5; Bacillus subtilis subsp. subtilis str. 168 apt]; hypoxanthine phosphoribosyltransferase (EC 2.4.2.8) [Homo sapiens HPRT1; Mus musculus Hprt1; Saccharomyces cerevisiae S288C HPT1; Escherichia coli K-12 hpt; Bacillus subtilis subsp. subtilis str. 168 hprT]
   note: natural substrates
   ids: KEGG R00190; MetaCyc ADENPRIBOSYLTRAN-RXN; SABIO-RK 80; BRENDA BR47515
89. ATP + AMP = 2 ADP
   enzyme: adenosine kinase (EC 2.7.1.20) [Homo sapiens ADK; Mus musculus Adk; Saccharomyces cerevisiae S288C ADO1; Arabidopsis thaliana ADK1, ADK2]; nucleoside-triphosphate-adenylate kinase (EC 2.7.4.10) [Homo sapiens AK3; Mus musculus Ak3; Saccharomyces cerevisiae S288C ADK2]; (deoxy)adenylate kinase (EC 2.7.4.11); UMP/CMP kinase (EC 2.7.4.14) [Homo sapiens CMPK2, CMPK1; Mus musculus Cmpk2, Cmpk1; Saccharomyces cerevisiae S288C URA6; Arabidopsis thaliana UMK1, UMK2, UMK3]; adenylate kinase (EC 2.7.4.3) [Homo sapiens AK1, AK2, AK5, AK6, AK7, AK8; Mus musculus Ak1, Ak2, Ak5, Ak6, Ak7, Ak8; Saccharomyces cerevisiae S288C ADK1, FAP7; Escherichia coli K-12 adk; Arabidopsis thaliana ADK, At5g47840, ADK2, ADK1, At5g35170, At2g39270, AAK6, At3g01820; Bacillus subtilis subsp. subtilis str. 168 adk]; [5-(aminomethyl)furan-3-yl]methyl phosphate kinase (EC 2.7.4.31); nucleoside-phosphate kinase (EC 2.7.4.4) [Homo sapiens AK1, AK4, AK9; Mus musculus Ak1, Ak4, Ak9]; guanylate kinase (EC 2.7.4.8) [Homo sapiens GUK1; Mus musculus Guk1; Saccharomyces cerevisiae S288C GUK1; Escherichia coli K-12 gmk; Arabidopsis thaliana GK-1, GK-2, GK3; Bacillus subtilis subsp. subtilis str. 168 gmk]; dTMP kinase (EC 2.7.4.9) [Homo sapiens DTYMK; Mus musculus Dtymk; Saccharomyces cerevisiae S288C CDC8; Escherichia coli K-12 tmk; Arabidopsis thaliana ZEU1; Bacillus subtilis subsp. subtilis str. 168 tmk]; firefly luciferase (EC 1.13.12.7)
   note: natural substrates
   ids: KEGG R00127; MetaCyc ADENYL-KIN-RXN; SABIO-RK 82; BRENDA BR47850
90. alpha-D-ribose 1,5-bisphosphate = D-ribulose 1,5-bisphosphate
   enzyme: ribose 1,5-bisphosphate isomerase (EC 5.3.1.29)
   note: natural substrates
   ids: MetaCyc RXN-8801; BRENDA BR50764
91. AMP + phosphate = adenine + alpha-D-ribose 1,5-bisphosphate
   enzyme: AMP phosphorylase (EC 2.4.2.57)
   note: natural substrates
   ids: MetaCyc RXN-8800; BRENDA BR50875
92. GTP + ADP = GDP + ATP
   enzyme: nucleoside-diphosphate kinase (EC 2.7.4.6) [Homo sapiens CMPK2, AK1, AK4, AK5, AK7, AK8, AK9, CMPK1, NME6, NME1, NME2, NME3; Mus musculus Cmpk2, Ak1, Ak4, Ak5, Ak7, Ak8, Ak9, Cmpk1, Nme6, Nme1, Nme2, Nme3; Saccharomyces cerevisiae S288C YNK1; Escherichia coli K-12 ndk; Arabidopsis thaliana NDK1, NDPK2, NDPK3, NDK4, At1g17410; Bacillus subtilis subsp. subtilis str. 168 ndk]; guanylate kinase (EC 2.7.4.8) [Homo sapiens GUK1; Mus musculus Guk1; Saccharomyces cerevisiae S288C GUK1; Escherichia coli K-12 gmk; Arabidopsis thaliana GK-1, GK-2, GK3; Bacillus subtilis subsp. subtilis str. 168 gmk]
   note: natural substrates
   ids: KEGG R00330; MetaCyc GDPKIN-RXN; SABIO-RK 138; BRENDA BS358258
Gene names in square brackets are Swiss-Prot proteins with that EC number.